RAS/MAPK signalling pathway, extracted from article by Seebacher et al
Diagnosis and management of superficial arteriovenous malformations: French healthcare network’s recommendations. Olivia Boccara, et al. Orphanet J Rare Dis. 2025;20(NA). PMC11783702, F3

Diagram of the RAS/MAPK signalling pathway, extracted from article by Seebacher et al. 2019 (Fig. 5) [31]. RAS activates both the CRAF and the BRAF pathways. Shown BRAF and MEK inhibitors are FDA approved for the treatment of cancer
